GAP43: pathway-derived functional interactions
Reactome functional interaction network. Organism: Homo sapiens.

- GAP43 is acted on by [catalysis] LYPLA2.
- GAP43 is functionally linked, without direction, to [same complex] CALM3.